Organism: Homo sapiens
Source: DisGeNet, disease

Members (9):
- ACHE, ADORA2A, ADRB2, ATP7A, CHRM4, CYP2D6, HTR1A, SCN8A, TRH

Category: Intermittent Tremor